RHEA:83579: (S,S)-2,5-di-(p-hydroxybenzyl)piperazine + reduced [NADPH--hemoprotein reductase] + O2 = (1S,4S)-4-[(4-hydroxyphenyl)methyl]-2,5-diazaspiro[bicyclo[3.2.1]octane-6,1'-cyclohexane]-2',5'-dien-4'-one + oxidized [NADPH--hemoprotein reductase] + 2 H2O + H(+)

Left side:
- (S,S)-2,5-di-(p-hydroxybenzyl)piperazine [(S,S)-2,5-di-(p-hydroxybenzyl)piperazine(1+)]: CHEBI:145882; formula C18H23N2O2, charge 1; SMILES Oc1ccc(C[C@H]2C[NH2+][C@@H](Cc3ccc(O)cc3)CN2)cc1
- reduced [NADPH--hemoprotein reductase]: GENERIC:11964; reactive part FMNH2 (CHEBI:57618)
- O2 [dioxygen]: CHEBI:15379; formula O2, charge 0; SMILES O=O
Right side:
- (1S,4S)-4-[(4-hydroxyphenyl)methyl]-2,5-diazaspiro[bicyclo[3.2.1]octane-6,1'-cyclohexane]-2',5'-dien-4'-one [(1S,4S)-4-[(4-hydroxyphenyl)methyl]-2,5-diazaspiro[bicyclo[3.2.1]octane-6,1'-cyclohexane]-2',5'-dien-4'-one(1+)]: CHEBI:233174; formula C18H21N2O2, charge 1; SMILES O=C1C=CC2(C=C1)C[C@H]1CN2[C@@H](Cc2ccc(O)cc2)C[NH2+]1
- oxidized [NADPH--hemoprotein reductase]: GENERIC:11965; reactive part FMN (CHEBI:58210)
- H(+) [hydron]: CHEBI:15378; formula H, charge 1; SMILES [H+]
- 2 x H2O [water]: CHEBI:15377; formula H2O, charge 0; SMILES O
Reaction SMILES (left to right): OC1=CC=C(C[C@H]2C[NH2+][C@@H](CC3=CC=C(O)C=C3)CN2)C=C1.CC1=C(C)C=C2C(=C1)NC1=C(NC(=O)NC1=O)N2C[C@H](O)[C@H](O)[C@H](O)COP(=O)([O-])[O-].O=O>>O=C1C=CC2(C=C1)C[C@H]1CN2[C@@H](CC2=CC=C(O)C=C2)C[NH2+]1.CC1=C(C)C=C2C(=C1)/N=C1/C(=O)[N-]C(=O)N=C1N2C[C@H](O)[C@H](O)[C@H](O)COP(=O)([O-])[O-].[H]O[H].[H]O[H].[H+]
Status: approved, chemically balanced.

Enzymes curated in Swiss-Prot (1 proteins, 1 organisms):
- Cladobotryum sp: FrzC, Cytochrome P450 monooxygenase FrzC (A0A7T8F1I4; physiological direction left-to-right; experimental; PMID:33372776)

Literature: PMID:33372776
